# nodavirus endopeptidase
EC 3.4.23.44
Class: Hydrolases > Acting on peptide bonds (peptidases) > Aspartic endopeptidases
Also called: Black Beetle virus endopeptidase; Flock House virus endopeptidase

[Reaction]
  Hydrolysis of an asparaginyl bond involved in the maturation of the structural protein of the virus, typically -Asn!Ala- or -Asn!Phe-

[Comment]
  A single aspartic residue is critical for activity, and inhibition by EDTA indicates that a metal ion is also important. The enzyme is known from several nodaviruses that are pathogens of insects. Type example of peptidase family A6, and structurally related to the tetravirus endopeptidase in family A21, although in that family, the catalytic residue is thought to be Glu.

[Orthologs]
  Alphanodavirus capsid protein alpha (alpha, K26802)

[History]
  EC 3.4.23.44 created 2001

[References]
  Zlotnick A et al. Capsid assembly in a family of animal viruses primes an autoproteolytic maturation that depends on a single aspartic acid residue. J Biol Chem 269:13680-4 (1994) PMID:8175803
  Johnson JE and Schneemann A. Nodavirus endopeptidase. In: Barrett AJ, Rawlings ND, Woessner JF (eds). Handbook of Proteolytic Enzymes. London: Handbook of Proteolytic Enzymes; 1998. p. 964-967.
